iCHOv1: VITAMIN B6 METABOLISM
Organism: Cricetulus griseus
11 reactions and 7 genes.

1. Hypothetical enyme (HYPOE), EC 3.1.3.74
   H2O + Pyridoxamine 5'-phosphate → Phosphate + Pyridoxamine  (cytosol)
   Genes: Phospho2 or Pdxp

2. Pyridoxamine kinase (PYDAMK), EC 2.7.1.35
   ATP + Pyridoxamine → ADP + H+ + Pyridoxamine 5'-phosphate  (cytosol)
   Genes: Pdxk or LOC100751202

3. Pyridoxamine 5'-phosphate oxidase (PYAM5PO), EC 1.4.3.5
   H2O + O2 + Pyridoxamine 5'-phosphate ⇌ Hydrogen peroxide + Ammonium + Pyridoxal 5'-phosphate  (cytosol)
   Genes: Pnpo

4. Pyridoxine 5'-phosphate oxidase (PDX5POi), EC 1.4.3.5
   O2 + Pyridoxine 5'-phosphate ⇌ Hydrogen peroxide + Pyridoxal 5'-phosphate  (cytosol)
   Genes: Pnpo

5. Pyridoxal 5-phosphate phosphatase (PYDXPP), EC 3.1.3.74
   H2O + Pyridoxal 5'-phosphate → Phosphate + Pyridoxal  (cytosol)
   Genes: Phospho2 or Pdxp

6. Pyridoxal dehydrogenase (PYDXDH), EC 1.2.3.8
   H2O + O2 + Pyridoxal → 4-Pyridoxate + Hydrogen peroxide  (cytosol)
   Genes: LOC100765484 or LOC100765774

7. Pyridoxal kinase (PYDXK), EC 2.7.1.35
   ATP + Pyridoxal → ADP + H+ + Pyridoxal 5'-phosphate  (cytosol)
   Genes: Pdxk or LOC100751202

8. Pyridoxamine:oxygen oxidoreductase (deaminating) (PYDXO_1), EC 1.4.3.5
   H2O + O2 + Pyridoxamine ⇌ Hydrogen peroxide + Ammonium + Pyridoxal  (cytosol)

9. Pyridoxine oxidase (PYDXNO), EC 1.1.3.12, 1.4.3.5
   O2 + Pyridoxine ⇌ Hydrogen peroxide + Pyridoxal  (cytosol)

10. Pyridoxine 5-phosphate phosphatase (PDXPP), EC 3.1.3.74
   H2O + Pyridoxine 5'-phosphate → Phosphate + Pyridoxine  (cytosol)
   Genes: Phospho2 or Pdxp

11. Pyridoxine kinase (PYDXNK), EC 2.7.1.35
   ATP + Pyridoxine → ADP + H+ + Pyridoxine 5'-phosphate  (cytosol)
   Genes: Pdxk or LOC100751202

Genes: Phospho2, Pdxp, Pnpo, Pdxk, LOC100751202, LOC100765484, LOC100765774